Tubercidin
Rattus norvegicus, Comparative Toxicogenomics Database, MeSH D014372

Effects on cell and tissue processes:
- Tubercidin analog inhibits the reaction [AICA ribonucleotide inhibits the reaction [Bupivacaine results in increased cell death]], in Schwann Cells, Cell Line (PMID 20448244)
